Automatic matches of the figure's words to Homo sapiens gene names (unchecked): ACE, NOX1, IGF1, IRS1

Caption: Classic renin-angiotensin-aldosterone system (RAAS) pathway and angiotensin II (Ang II)/insulin signaling in the vascular smooth muscle cell. ACE, angiotensin-converting enzyme; MR, mineralocorticoid receptor; Aldo, aldosterone; IGF-1, insulin growth factor1; IRS-1, insulin-receptor substrate; PKB, protein kinase B; PIP, phosphatidyl inositol phosphate; GLUT, glucose transporter; eNOS, endothelial nitric oxide synthase; NO, nitric oxide; ROS, reactive oxygen species; MAPK, mitogen-activated protein kinase; JNK, c-Jun NH2-terminal kinase; NF-κB, nuclear factor-kappa B.
Paper: Redox Control of Renal Function and Hypertension. Ravi Nistala, et al. Antioxid Redox Signal. 2008 Dec;10(12):2047-2089. PMC2582196, FIG. 2
Pathway figure: Classic renin-angiotensin-aldosterone system (RAAS) pathway and angiotensin II (Ang II)/insulin signaling in the vascular smooth muscle cell
